Organisms with evidence: Arabidopsis thaliana col, Cucumis melo, Dianthus caryophyllus, Glycine max, Malus domestica, Solanum lycopersicum, Vigna radiata
Source: MetaCyc

Reactions in order:
1. ATP + L-methionine + H2O => S-adenosyl-L-methionine + phosphate + diphosphate (EC 2.5.1.6)
   enzyme: methionine adenosyltransferase, gene not recorded; cofactors: Co2+, Mn2+, Mg2+; activated by ammonium, K+; inhibited by GTP, cycloleucine, diphosphate, phosphate, S-adenosyl-L-methionine, ADP, L-ethionine, CTP, triphosphate
   enzyme: methionine adenosyltransferase [Saccharomyces cerevisiae], encoded by sam2 (YDR502C)
   enzyme: methionine adenosyltransferase [Saccharomyces cerevisiae], encoded by sam1 (YLR180W); cofactors: Mg2+, K+; activated by S-adenosyl-L-methionine; inhibited by GTP (competitive), cycloleucine (competitive), diphosphate (competitive), triphosphate (competitive), S-adenosyl-L-methionine, (2S)-2-aminohex-4-ynoate (competitive), trifluoromethionine (competitive), (2S,4Z)-2-aminohex-4-enoate (competitive)
   enzyme: S-adenosylmethionine synthase [Homo sapiens], encoded by MAT2B (MSTP045) + MAT2A (P31153)
   enzyme: methionine adenosyltransferase [Helicobacter pylori], encoded by metK (HP_0197); cofactors: Mg2+
   enzyme: methionine adenosyltransferase [Rattus norvegicus], encoded by Mat1a (P13444); inhibited by diphosphate, S-adenosyl-L-methionine
   enzyme: S-adenosylmethionine synthetase [Homo sapiens], encoded by MAT1A (Q00266)
   enzyme: methionine adenosyltransferase [Arabidopsis thaliana], encoded by SAM1 (At1g02500)
   enzyme: methionine adenosyltransferase [Oryza sativa], encoded by SAMS2 (Os01g0323600)
   enzyme: methionine adenosyltransferase [Escherichia coli], encoded by metK (b2942); cofactors: K+, Mg2+; inhibited by diimidotriphosphate (competitive), adenylyl-imidodiphosphate (competitive), UO2+, phosphate (noncompetitive), diphosphate (noncompetitive), triphosphate (competitive), L-norleucine, S-adenosyl-L-methionine (competitive), 3-(sulfanylcarbamoyl)-L-alanine (competitive); located in cytosol
   enzyme: S-adenosylmethionine synthetase [Bacillus subtilis], encoded by metK (BSU30550); cofactors: Mg2+; activated by K+ (allosteric)
   enzyme: methionine adenosyltransferase [Catharanthus roseus], encoded by SAMS1; located in cytoplasm
2. S-adenosyl-L-methionine => H+ + S-methyl-5'-thioadenosine + 1-aminocyclopropane-1-carboxylate (EC 4.4.1.14)
   enzyme: 1-aminocyclopropane-1-carboxylate synthase [Arabidopsis thaliana], encoded by ACS2 (At1g01480), ACS4 (At2g22810)
   enzyme: 1-aminocyclopropane-1-carboxylate synthase [Dianthus caryophyllus], encoded by ACS3 (O65017), ACS2 (O65018)
3. L-ascorbate + 1-aminocyclopropane-1-carboxylate + oxygen => 2 H2O + ethene + L-dehydro-ascorbate + hydrogen cyanide + CO2 (EC 1.14.17.4)
   enzyme: 1-aminocyclopropane-1-carboxylate oxidase [Malus x domestica], encoded by PAE12 (Q00985)
   enzyme: aminocyclopropane-1-carboxylate oxidase [Solanum lycopersicum], encoded by ACO4 (P24157)
   enzyme: 1-aminocyclopropane-1-carboxylate oxidase [Cucumis melo], encoded by ACO (Q04644)

Genes (16): sam2, sam1, MAT2B, MAT2A, metK, Mat1a, MAT1A, SAM1, SAMS2, SAMS1, ACS2, ACS4, ACS3, PAE12, ACO4, ACO

The pathway described above is: ethene biosynthesis I (plants)

Identifier: ETHYL-PWY
Synonyms: ethene biosynthesis from methionine; ethylene biosynthesis I (plants)
Pathway class: Ethene Biosynthesis
Expected taxonomic range: Embryophyta
References: PMID 2792734, 3541827, 10996253, 22339729, 2065651

Summary:
General Background

Ethylene is known in plants, fungi and bacteria. In plants, ethylene is an important hormone that regulates plant growth and development. It is well-known as a fruit-ripening hormone and is biologically active in trace amounts. Ethylene also plays a general role as a growth inhibitor in promoting leaf and flower senescence and abscission.

All plants produce ethylene from L-methionine (as described here). In addition, two alternative ethylene biosynthetic pathways have been reported from microorganisms. Most microorganisms produce only trace amounts of ethylene via the 2-oxo-4-methylthiobutanoate (KMBA) pathway [Nagahama92] (see ethylene biosynthesis III (microbes)). In that route ethylene is produced non-enzymatically by hydroxyl radicals that are produced from molecular oxygen by an NADH:Fe(III)EDTA oxidoreductase [PMID 3541827, 2792734]. In the second microbial pathway, which is found mostly in members of the Pseudomonas syringae group, ethylene is formed enzymatically from 2-oxoglutarate (see ethylene biosynthesis II (microbes)).

Being the simplest unsaturated organic molecule, ethylene is the building block for synthetic polymers including plastics such as polyethylene. Large amounts of ethylene are currently produced in a chemical process from fossil fuels. It is the organic compound that has the highest annual global production.

About This Pathway

In plants, methionine is the only known precursor of ethylene biosynthesis. Ethylene is synthesized from L-methionine through intermediates S-adenosyl-L-methionine (SAM) and 1-aminocyclopropane-1-carboxylate (ACC). Ethylene synthesis can be induced by environmental stress and other plant growth hormones such as auxin. Its production and action can be inhibited by specific ethylene inhibitors such as silver and high concentration of CO2.

The cloning and analysis of 1-aminocyclopropane-1-carboxylate synthase (ACC synthase, EC 4.4.1.14) genes from a number of plants show that they form a multigene family that are differentially regulated. The transcripts accumulate as a response to a variety of triggers such as ethylene, hormones, wounding, ripening, senescence and pollination [PMID 10996253].
